Organism: Escherichia coli O127:H6 (strain E2348/69 / EPEC)

Sub-pathway: dUMP from dCTP (dUTP route)
Step 1 of 2: dCTP deaminase, gene dcd (E2348C_2207), UniProt B7UTA3, EC 3.5.4.13
  dCTP + H2O + H(+) = dUTP + NH4(+) [RHEA:22680]
  Function: Catalyzes the deamination of dCTP to dUTP.
  Evidence for the pathway: by sequence model
Step 2 of 2: Deoxyuridine 5'-triphosphate nucleotidohydrolase, gene dut (E2348C_3888), UniProt B7UM46, EC 3.6.1.23
  dUTP + H2O = dUMP + diphosphate + H(+) [RHEA:10248]
  Cofactors: Mg(2+)
  Function: This enzyme is involved in nucleotide metabolism: it produces dUMP, the immediate precursor of thymidine nucleotides and it decreases the intracellular concentration of dUTP so that uracil cannot be incorporated into DNA.
  Evidence for the pathway: by sequence model

Pathway: dUMP biosynthesis (pyrimidine metabolism) in Escherichia coli O127:H6 (strain E2348/69 / EPEC).
